# uncharacterized protein
KEGG ortholog K09982

[Functional classification]
* KEGG Orthology (KO) > Not Included in Pathway or Brite > Poorly characterized > Function unknown

[Genes in model organisms]
* Escherichia coli K-12 MG1655: topAI
* Pseudomonas aeruginosa PAO1: PA0712

[Cross-references]
* COG: COG3811
